Possible Homo sapiens genes, matched automatically to the figure's text: OAT, PRODH, PRODH2

Caption: Proline biosynthesis and degradation pathway. The color of the box (□) represents the gene expression in different NaCl treatments.
Paper: Transcriptome analysis reveals the proline metabolic pathway and its potential regulation TF-hub genes in salt-stressed potato. Quankai Jing, et al. Front Plant Sci. 2022;13:1030138. PMC9619106, F7
Pathway figure: Transcriptome analysis reveals the proline metabolic pathway and its potential regulation TF-hub genes in salt-stressed potato
